HNRNPA1P6 (Homo sapiens): relations recorded in Comparative Toxicogenomics Database

HNRNPA1P6 is affected by bisphenol A [PMID 29275510].